ZMYM5: innate immunity interactions
Curated in InnateDB. Organism: Homo sapiens.

APP physically associates with ZMYM5 (physical association). protein array, PMID 21832049